Mouse Umod PMID:28990932
GO-CAM causal activity model. Organism: Mus musculus.
Gene products: Umod

Activities:
1. activity of Umod [mutant phenotype: PMID 28990932]
   is causally upstream of or within tumor necrosis factor-mediated signaling pathway [mutant phenotype: PMID 28990932]
2. activity of Umod [mutant phenotype: PMID 28990932]
   is causally upstream of or within autophagy [mutant phenotype: PMID 28990932]
3. activity of Umod [mutant phenotype: PMID 28990932]
   is causally upstream of or within apoptotic signaling pathway [mutant phenotype: PMID 28990932]
4. activity of Umod [mutant phenotype: PMID 28990932]
   is causally upstream of or within organ or tissue specific immune response [mutant phenotype: PMID 28990932]
5. activity of Umod [mutant phenotype: PMID 28990932]
   is causally upstream of or within kidney development [mutant phenotype: PMID 28990932]
6. activity of Umod [mutant phenotype: PMID 28990932]
   is causally upstream of or within response to endoplasmic reticulum stress [mutant phenotype: PMID 28990932]